Heterotrimeric GTP-binding protein coupled receptor signaling pathway (through_G_alpha_s,_cholera_toxin,_adenylate_cyclase_and_cAMP) ( GPCR signaling (cholera toxin) ) (part 7 of 13)
Source: INOH, through Pathway Commons. Organism: Homo sapiens.
These relations were computed from reaction records, so a cited paper may support only one of the underlying steps. Where INOH names a whole class, such as kinases, every member is listed, tested or not.

Binary relations derived from the pathway's reactions:
- Found in complexes with one another: EDN2, FZD2 [PMID 14734786].
- Found in complexes with one another: EDN3, FZD2 [PMID 14734786].
- Found in complexes with one another: EGF, FZD2 [PMID 14734786].
- Found in complexes with one another: EPO, FZD2 [PMID 14734786].
- Found in complexes with one another: EREG, FZD2 [PMID 14734786].
- Found in complexes with one another: FASLG, FZD2 [PMID 14734786].
- Found in complexes with one another: FGF1, FZD2 [PMID 14734786].
- Found in complexes with one another: FGF10, FZD2 [PMID 14734786].
- Found in complexes with one another: FGF11, FZD2 [PMID 14734786].
- Found in complexes with one another: FGF13, FZD2 [PMID 14734786].
- Found in complexes with one another: FGF14, FZD2 [PMID 14734786].
- Found in complexes with one another: FGF16, FZD2 [PMID 14734786].
- Found in complexes with one another: FGF17, FZD2 [PMID 14734786].
- Found in complexes with one another: FGF18, FZD2 [PMID 14734786].
- Found in complexes with one another: FGF19, FZD2 [PMID 14734786].
- Found in complexes with one another: FGF2, FZD2 [PMID 14734786].
- Found in complexes with one another: FGF20, FZD2 [PMID 14734786].
- Found in complexes with one another: FGF21, FZD2 [PMID 14734786].
- Found in complexes with one another: FGF22, FZD2 [PMID 14734786].
- Found in complexes with one another: FGF23, FZD2 [PMID 14734786].
- Found in complexes with one another: FGF3, FZD2 [PMID 14734786].
- Found in complexes with one another: FGF4, FZD2 [PMID 14734786].
- Found in complexes with one another: FGF5, FZD2 [PMID 14734786].
- Found in complexes with one another: FGF6, FZD2 [PMID 14734786].
- Found in complexes with one another: FGF7, FZD2 [PMID 14734786].
- Found in complexes with one another: FGF8, FZD2 [PMID 14734786].
- Found in complexes with one another: FGF9, FZD2 [PMID 14734786].
- Found in complexes with one another: FSHB, FZD2 [PMID 14734786].
- Found in complexes with one another: FZD2, GAL [PMID 14734786].
- Found in complexes with one another: FZD2, GAST [PMID 14734786].
- Found in complexes with one another: FZD2, GCG [PMID 14734786].
- Found in complexes with one another: FZD2, GDF10 [PMID 14734786].
- Found in complexes with one another: FZD2, GDF11 [PMID 14734786].
- Found in complexes with one another: FZD2, GDF2 [PMID 14734786].
- Found in complexes with one another: FZD2, GDF3 [PMID 14734786].
- Found in complexes with one another: FZD2, GDF5 [PMID 14734786].
- Found in complexes with one another: FZD2, GDF6 [PMID 14734786].
- Found in complexes with one another: FZD2, GDF7 [PMID 14734786].
- Found in complexes with one another: FZD2, GDF9 [PMID 14734786].
- Found in complexes with one another: FZD2, GDNF [PMID 14734786].
- Found in complexes with one another: FZD2, GH1 [PMID 14734786].
- Found in complexes with one another: FZD2, GHRH [PMID 14734786].
- Found in complexes with one another: FZD2, GIP [PMID 14734786].
- Found in complexes with one another: FZD2, GNRH1 [PMID 14734786].
- Found in complexes with one another: FZD2, GRP [PMID 14734786].
- Found in complexes with one another: FZD2, HBEGF [PMID 14734786].
- Found in complexes with one another: FZD2, HGF [PMID 14734786].
- Found in complexes with one another: FZD2, IFNA1 [PMID 14734786].
- Found in complexes with one another: FZD2, IFNA10 [PMID 14734786].
- Found in complexes with one another: FZD2, IFNA13 [PMID 14734786].
- Found in complexes with one another: FZD2, IFNA14 [PMID 14734786].
- Found in complexes with one another: FZD2, IFNA16 [PMID 14734786].
- Found in complexes with one another: FZD2, IFNA17 [PMID 14734786].
- Found in complexes with one another: FZD2, IFNA2 [PMID 14734786].
- Found in complexes with one another: FZD2, IFNA21 [PMID 14734786].
- Found in complexes with one another: FZD2, IFNA4 [PMID 14734786].
- Found in complexes with one another: FZD2, IFNA5 [PMID 14734786].
- Found in complexes with one another: FZD2, IFNA6 [PMID 14734786].
- Found in complexes with one another: FZD2, IFNA7 [PMID 14734786].
- Found in complexes with one another: FZD2, IFNA8 [PMID 14734786].
- Found in complexes with one another: FZD2, IFNB1 [PMID 14734786].
- Found in complexes with one another: FZD2, IFNG [PMID 14734786].
- Found in complexes with one another: FZD2, IFNW1 [PMID 14734786].
- Found in complexes with one another: FZD2, IGF1 [PMID 14734786].
- Found in complexes with one another: FZD2, IGF2 [PMID 14734786].
- Found in complexes with one another: FZD2, IHH [PMID 14734786].
- Found in complexes with one another: FZD2, IL10 [PMID 14734786].
- Found in complexes with one another: FZD2, IL11 [PMID 14734786].
- Found in complexes with one another: FZD2, IL12A [PMID 14734786].
- Found in complexes with one another: FZD2, IL12B [PMID 14734786].
- Found in complexes with one another: FZD2, IL13 [PMID 14734786].
- Found in complexes with one another: FZD2, IL15 [PMID 14734786].
- Found in complexes with one another: FZD2, IL16 [PMID 14734786].
- Found in complexes with one another: FZD2, IL17A [PMID 14734786].
- Found in complexes with one another: FZD2, IL18 [PMID 14734786].
- Found in complexes with one another: FZD2, IL1A [PMID 14734786].
- Found in complexes with one another: FZD2, IL1B [PMID 14734786].
- Found in complexes with one another: FZD2, IL3 [PMID 14734786].
- Found in complexes with one another: FZD2, IL4 [PMID 14734786].
- Found in complexes with one another: FZD2, IL5 [PMID 14734786].
- Found in complexes with one another: FZD2, IL6 [PMID 14734786].
- Found in complexes with one another: FZD2, IL7 [PMID 14734786].
- Found in complexes with one another: FZD2, IL9 [PMID 14734786].
- Found in complexes with one another: FZD2, INHA [PMID 14734786].
- Found in complexes with one another: FZD2, INHBA [PMID 14734786].
- Found in complexes with one another: FZD2, INHBB [PMID 14734786].
- Found in complexes with one another: FZD2, INHBC [PMID 14734786].
- Found in complexes with one another: FZD2, INHBE [PMID 14734786].
- Found in complexes with one another: FZD2, INS [PMID 14734786].
- Found in complexes with one another: FZD2, JAG1 [PMID 14734786].
- Found in complexes with one another: FZD2, JAG2 [PMID 14734786].
- Found in complexes with one another: FZD2, KITLG [PMID 14734786].
- Found in complexes with one another: FZD2, KNG1 [PMID 14734786].
- Found in complexes with one another: FZD2, LEP [PMID 14734786].
- Found in complexes with one another: FZD2, LHB [PMID 14734786].
- Found in complexes with one another: FZD2, LIF [PMID 14734786].
- Found in complexes with one another: FZD2, LTA [PMID 14734786].
- Found in complexes with one another: FZD2, MLN [PMID 14734786].
- Found in complexes with one another: FZD2, MSTN [PMID 14734786].
- Found in complexes with one another: FZD2, NDP [PMID 14734786].
- Found in complexes with one another: FZD2, NGF [PMID 14734786].
- Found in complexes with one another: FZD2, NODAL [PMID 14734786].
- Found in complexes with one another: FZD2, NPPA [PMID 14734786].
- Found in complexes with one another: FZD2, NPY [PMID 14734786].
- Found in complexes with one another: FZD2, NRG1 [PMID 14734786].
- Found in complexes with one another: FZD2, NRG2 [PMID 14734786].
- Found in complexes with one another: FZD2, NRG3 [PMID 14734786].
- Found in complexes with one another: FZD2, NRG4 [PMID 14734786].
- Found in complexes with one another: FZD2, NTF3 [PMID 14734786].
- Found in complexes with one another: FZD2, NTF4 [PMID 14734786].
- Found in complexes with one another: FZD2, OXT [PMID 14734786].
- Found in complexes with one another: FZD2, PDGFA [PMID 14734786].
- Found in complexes with one another: FZD2, PDGFB [PMID 14734786].
- Found in complexes with one another: FZD2, POMC [PMID 14734786].
- Found in complexes with one another: FZD2, PPY [PMID 14734786].
- Found in complexes with one another: FZD2, PRL [PMID 14734786].
- Found in complexes with one another: FZD2, PRLH [PMID 14734786].
- Found in complexes with one another: FZD2, PYY [PMID 14734786].
- Found in complexes with one another: FZD2, SCT [PMID 14734786].
- Found in complexes with one another: FZD2, SHH [PMID 14734786].
- Found in complexes with one another: FZD2, SST [PMID 14734786].
- Found in complexes with one another: FZD2, TAC1 [PMID 14734786].
- Found in complexes with one another: FZD2, TAC3 [PMID 14734786].
- Found in complexes with one another: FZD2, TGFA [PMID 14734786].
- Found in complexes with one another: FZD2, TGFB1 [PMID 14734786].
- Found in complexes with one another: FZD2, TGFB2 [PMID 14734786].
- Found in complexes with one another: FZD2, TGFB3 [PMID 14734786].
- Found in complexes with one another: FZD2, THPO [PMID 14734786].
- Found in complexes with one another: FZD2, TNF [PMID 14734786].
- Found in complexes with one another: FZD2, TNFSF10 [PMID 14734786].
- Found in complexes with one another: FZD2, TRH [PMID 14734786].
- Found in complexes with one another: FZD2, TSHB [PMID 14734786].
- Found in complexes with one another: FZD2, TXLNA [PMID 14734786].
- Found in complexes with one another: FZD2, VEGFA [PMID 14734786].
- Found in complexes with one another: FZD2, VEGFB [PMID 14734786].
- Found in complexes with one another: FZD2, VEGFC [PMID 14734786].
- Found in complexes with one another: FZD2, VEGFD [PMID 14734786].
- Found in complexes with one another: FZD2, VIP [PMID 14734786].
- Found in complexes with one another: FZD2, WNT1 [PMID 14734786].
- Found in complexes with one another: FZD2, WNT10A [PMID 14734786].
- Found in complexes with one another: FZD2, WNT10B [PMID 14734786].
- Found in complexes with one another: FZD2, WNT11 [PMID 14734786].
- Found in complexes with one another: FZD2, WNT16 [PMID 14734786].
- Found in complexes with one another: FZD2, WNT2 [PMID 14734786].
- Found in complexes with one another: FZD2, WNT2B [PMID 14734786].
- Found in complexes with one another: FZD2, WNT3 [PMID 14734786].
- Found in complexes with one another: FZD2, WNT3A [PMID 14734786].
- Found in complexes with one another: FZD2, WNT4 [PMID 14734786].
- Found in complexes with one another: FZD2, WNT5A [PMID 14734786].
- Found in complexes with one another: FZD2, WNT5B [PMID 14734786].
- Found in complexes with one another: FZD2, WNT6 [PMID 14734786].
- Found in complexes with one another: FZD2, WNT7A [PMID 14734786].
- Found in complexes with one another: FZD2, WNT7B [PMID 14734786].
- Found in complexes with one another: FZD2, WNT8A [PMID 14734786].
- Found in complexes with one another: FZD2, WNT8B [PMID 14734786].
- Found in complexes with one another: FZD2, WNT9A [PMID 14734786].
- Found in complexes with one another: FZD2, WNT9B [PMID 14734786].
- Found in complexes with one another: FZD3, GNAS, GNB3, GNGT2 [PMID 14734786].
- Found in complexes with one another: FZD3, GNB5 [PMID 14734786].
- Found in complexes with one another: AGT, FZD3 [PMID 14734786].
- Found in complexes with one another: AREG, FZD3 [PMID 14734786].
- Found in complexes with one another: AVP, FZD3 [PMID 14734786].
- Found in complexes with one another: BDNF, FZD3 [PMID 14734786].
- Found in complexes with one another: BMP10, FZD3 [PMID 14734786].
- Found in complexes with one another: BMP15, FZD3 [PMID 14734786].
- Found in complexes with one another: BMP2, FZD3 [PMID 14734786].
- Found in complexes with one another: BMP3, FZD3 [PMID 14734786].
- Found in complexes with one another: BMP4, FZD3 [PMID 14734786].
- Found in complexes with one another: BMP5, FZD3 [PMID 14734786].
- Found in complexes with one another: BMP6, FZD3 [PMID 14734786].
- Found in complexes with one another: BMP7, FZD3 [PMID 14734786].
- Found in complexes with one another: BMP8B, FZD3 [PMID 14734786].
- Found in complexes with one another: BTC, FZD3 [PMID 14734786].
- Found in complexes with one another: CALCA, FZD3 [PMID 14734786].
- Found in complexes with one another: CALCB, FZD3 [PMID 14734786].
- Found in complexes with one another: CCK, FZD3 [PMID 14734786].
- Found in complexes with one another: CD40LG, FZD3 [PMID 14734786].
- Found in complexes with one another: CD80, FZD3 [PMID 14734786].
- Found in complexes with one another: CD86, FZD3 [PMID 14734786].
- Found in complexes with one another: CGA, FZD3 [PMID 14734786].
- Found in complexes with one another: CRH, FZD3 [PMID 14734786].
- Found in complexes with one another: CSF2, FZD3 [PMID 14734786].
- Found in complexes with one another: CSF3, FZD3 [PMID 14734786].
- Found in complexes with one another: CXCL8, FZD3 [PMID 14734786].
- Found in complexes with one another: DBI, FZD3 [PMID 14734786].
- Found in complexes with one another: DHH, FZD3 [PMID 14734786].
- Found in complexes with one another: DLL1, FZD3 [PMID 14734786].
- Found in complexes with one another: DLL3, FZD3 [PMID 14734786].
- Found in complexes with one another: DLL4, FZD3 [PMID 14734786].
- Found in complexes with one another: EDN1, FZD3 [PMID 14734786].
- Found in complexes with one another: EDN2, FZD3 [PMID 14734786].
- Found in complexes with one another: EDN3, FZD3 [PMID 14734786].
- Found in complexes with one another: EGF, FZD3 [PMID 14734786].
- Found in complexes with one another: EPO, FZD3 [PMID 14734786].
- Found in complexes with one another: EREG, FZD3 [PMID 14734786].
- Found in complexes with one another: FASLG, FZD3 [PMID 14734786].
- Found in complexes with one another: FGF1, FZD3 [PMID 14734786].
- Found in complexes with one another: FGF10, FZD3 [PMID 14734786].
- Found in complexes with one another: FGF11, FZD3 [PMID 14734786].
- Found in complexes with one another: FGF13, FZD3 [PMID 14734786].
- Found in complexes with one another: FGF14, FZD3 [PMID 14734786].
- Found in complexes with one another: FGF16, FZD3 [PMID 14734786].
- Found in complexes with one another: FGF17, FZD3 [PMID 14734786].
- Found in complexes with one another: FGF18, FZD3 [PMID 14734786].
- Found in complexes with one another: FGF19, FZD3 [PMID 14734786].
- Found in complexes with one another: FGF2, FZD3 [PMID 14734786].
- Found in complexes with one another: FGF20, FZD3 [PMID 14734786].
- Found in complexes with one another: FGF21, FZD3 [PMID 14734786].
- Found in complexes with one another: FGF22, FZD3 [PMID 14734786].
- Found in complexes with one another: FGF23, FZD3 [PMID 14734786].
- Found in complexes with one another: FGF3, FZD3 [PMID 14734786].
- Found in complexes with one another: FGF4, FZD3 [PMID 14734786].
- Found in complexes with one another: FGF5, FZD3 [PMID 14734786].
- Found in complexes with one another: FGF6, FZD3 [PMID 14734786].
- Found in complexes with one another: FGF7, FZD3 [PMID 14734786].
- Found in complexes with one another: FGF8, FZD3 [PMID 14734786].
- Found in complexes with one another: FGF9, FZD3 [PMID 14734786].
- Found in complexes with one another: FSHB, FZD3 [PMID 14734786].
- Found in complexes with one another: FZD3, GAL [PMID 14734786].
- Found in complexes with one another: FZD3, GAST [PMID 14734786].
- Found in complexes with one another: FZD3, GCG [PMID 14734786].
- Found in complexes with one another: FZD3, GDF10 [PMID 14734786].
- Found in complexes with one another: FZD3, GDF11 [PMID 14734786].
- Found in complexes with one another: FZD3, GDF2 [PMID 14734786].
- Found in complexes with one another: FZD3, GDF3 [PMID 14734786].
- Found in complexes with one another: FZD3, GDF5 [PMID 14734786].
- Found in complexes with one another: FZD3, GDF6 [PMID 14734786].
- Found in complexes with one another: FZD3, GDF7 [PMID 14734786].
- Found in complexes with one another: FZD3, GDF9 [PMID 14734786].
- Found in complexes with one another: FZD3, GDNF [PMID 14734786].
- Found in complexes with one another: FZD3, GH1 [PMID 14734786].
- Found in complexes with one another: FZD3, GHRH [PMID 14734786].
- Found in complexes with one another: FZD3, GIP [PMID 14734786].
- Found in complexes with one another: FZD3, GNRH1 [PMID 14734786].
- Found in complexes with one another: FZD3, GRP [PMID 14734786].
- Found in complexes with one another: FZD3, HBEGF [PMID 14734786].
- Found in complexes with one another: FZD3, HGF [PMID 14734786].
- Found in complexes with one another: FZD3, IFNA1 [PMID 14734786].
- Found in complexes with one another: FZD3, IFNA10 [PMID 14734786].
- Found in complexes with one another: FZD3, IFNA13 [PMID 14734786].
- Found in complexes with one another: FZD3, IFNA14 [PMID 14734786].
- Found in complexes with one another: FZD3, IFNA16 [PMID 14734786].
- Found in complexes with one another: FZD3, IFNA17 [PMID 14734786].
- Found in complexes with one another: FZD3, IFNA2 [PMID 14734786].
- Found in complexes with one another: FZD3, IFNA21 [PMID 14734786].
- Found in complexes with one another: FZD3, IFNA4 [PMID 14734786].
- Found in complexes with one another: FZD3, IFNA5 [PMID 14734786].
- Found in complexes with one another: FZD3, IFNA6 [PMID 14734786].
- Found in complexes with one another: FZD3, IFNA7 [PMID 14734786].
- Found in complexes with one another: FZD3, IFNA8 [PMID 14734786].
- Found in complexes with one another: FZD3, IFNB1 [PMID 14734786].
- Found in complexes with one another: FZD3, IFNG [PMID 14734786].
- Found in complexes with one another: FZD3, IFNW1 [PMID 14734786].
- Found in complexes with one another: FZD3, IGF1 [PMID 14734786].
- Found in complexes with one another: FZD3, IGF2 [PMID 14734786].
- Found in complexes with one another: FZD3, IHH [PMID 14734786].
- Found in complexes with one another: FZD3, IL10 [PMID 14734786].
- Found in complexes with one another: FZD3, IL11 [PMID 14734786].
- Found in complexes with one another: FZD3, IL12A [PMID 14734786].
- Found in complexes with one another: FZD3, IL12B [PMID 14734786].
- Found in complexes with one another: FZD3, IL13 [PMID 14734786].
- Found in complexes with one another: FZD3, IL15 [PMID 14734786].
- Found in complexes with one another: FZD3, IL16 [PMID 14734786].
- Found in complexes with one another: FZD3, IL17A [PMID 14734786].
- Found in complexes with one another: FZD3, IL18 [PMID 14734786].
- Found in complexes with one another: FZD3, IL1A [PMID 14734786].
- Found in complexes with one another: FZD3, IL1B [PMID 14734786].
- Found in complexes with one another: FZD3, IL3 [PMID 14734786].
- Found in complexes with one another: FZD3, IL4 [PMID 14734786].
- Found in complexes with one another: FZD3, IL5 [PMID 14734786].
- Found in complexes with one another: FZD3, IL6 [PMID 14734786].
- Found in complexes with one another: FZD3, IL7 [PMID 14734786].
- Found in complexes with one another: FZD3, IL9 [PMID 14734786].
- Found in complexes with one another: FZD3, INHA [PMID 14734786].
- Found in complexes with one another: FZD3, INHBA [PMID 14734786].
- Found in complexes with one another: FZD3, INHBB [PMID 14734786].
- Found in complexes with one another: FZD3, INHBC [PMID 14734786].
- Found in complexes with one another: FZD3, INHBE [PMID 14734786].
- Found in complexes with one another: FZD3, INS [PMID 14734786].
- Found in complexes with one another: FZD3, JAG1 [PMID 14734786].
- Found in complexes with one another: FZD3, JAG2 [PMID 14734786].
- Found in complexes with one another: FZD3, KITLG [PMID 14734786].
- Found in complexes with one another: FZD3, KNG1 [PMID 14734786].
- Found in complexes with one another: FZD3, LEP [PMID 14734786].
- Found in complexes with one another: FZD3, LHB [PMID 14734786].
- Found in complexes with one another: FZD3, LIF [PMID 14734786].
- Found in complexes with one another: FZD3, LTA [PMID 14734786].
- Found in complexes with one another: FZD3, MLN [PMID 14734786].
- Found in complexes with one another: FZD3, MSTN [PMID 14734786].
- Found in complexes with one another: FZD3, NDP [PMID 14734786].
- Found in complexes with one another: FZD3, NGF [PMID 14734786].
- Found in complexes with one another: FZD3, NODAL [PMID 14734786].
- Found in complexes with one another: FZD3, NPPA [PMID 14734786].
- Found in complexes with one another: FZD3, NPY [PMID 14734786].
- Found in complexes with one another: FZD3, NRG1 [PMID 14734786].
- Found in complexes with one another: FZD3, NRG2 [PMID 14734786].
- Found in complexes with one another: FZD3, NRG3 [PMID 14734786].
- Found in complexes with one another: FZD3, NRG4 [PMID 14734786].
- Found in complexes with one another: FZD3, NTF3 [PMID 14734786].
- Found in complexes with one another: FZD3, NTF4 [PMID 14734786].
- Found in complexes with one another: FZD3, OXT [PMID 14734786].
- Found in complexes with one another: FZD3, PDGFA [PMID 14734786].
- Found in complexes with one another: FZD3, PDGFB [PMID 14734786].
- Found in complexes with one another: FZD3, POMC [PMID 14734786].
- Found in complexes with one another: FZD3, PPY [PMID 14734786].
- Found in complexes with one another: FZD3, PRL [PMID 14734786].
- Found in complexes with one another: FZD3, PRLH [PMID 14734786].
- Found in complexes with one another: FZD3, PYY [PMID 14734786].
- Found in complexes with one another: FZD3, SCT [PMID 14734786].
- Found in complexes with one another: FZD3, SHH [PMID 14734786].
- Found in complexes with one another: FZD3, SST [PMID 14734786].
- Found in complexes with one another: FZD3, TAC1 [PMID 14734786].
- Found in complexes with one another: FZD3, TAC3 [PMID 14734786].
- Found in complexes with one another: FZD3, TGFA [PMID 14734786].
- Found in complexes with one another: FZD3, TGFB1 [PMID 14734786].
- Found in complexes with one another: FZD3, TGFB2 [PMID 14734786].
- Found in complexes with one another: FZD3, TGFB3 [PMID 14734786].
- Found in complexes with one another: FZD3, THPO [PMID 14734786].
- Found in complexes with one another: FZD3, TNF [PMID 14734786].
- Found in complexes with one another: FZD3, TNFSF10 [PMID 14734786].
- Found in complexes with one another: FZD3, TRH [PMID 14734786].
- Found in complexes with one another: FZD3, TSHB [PMID 14734786].
- Found in complexes with one another: FZD3, TXLNA [PMID 14734786].
- Found in complexes with one another: FZD3, VEGFA [PMID 14734786].
- Found in complexes with one another: FZD3, VEGFB [PMID 14734786].
- Found in complexes with one another: FZD3, VEGFC [PMID 14734786].
- Found in complexes with one another: FZD3, VEGFD [PMID 14734786].
- Found in complexes with one another: FZD3, VIP [PMID 14734786].
- Found in complexes with one another: FZD3, WNT1 [PMID 14734786].
- Found in complexes with one another: FZD3, WNT10A [PMID 14734786].
- Found in complexes with one another: FZD3, WNT10B [PMID 14734786].
- Found in complexes with one another: FZD3, WNT11 [PMID 14734786].
- Found in complexes with one another: FZD3, WNT16 [PMID 14734786].
- Found in complexes with one another: FZD3, WNT2 [PMID 14734786].
- Found in complexes with one another: FZD3, WNT2B [PMID 14734786].
- Found in complexes with one another: FZD3, WNT3 [PMID 14734786].
- Found in complexes with one another: FZD3, WNT3A [PMID 14734786].
- Found in complexes with one another: FZD3, WNT4 [PMID 14734786].
- Found in complexes with one another: FZD3, WNT5A [PMID 14734786].
- Found in complexes with one another: FZD3, WNT5B [PMID 14734786].
- Found in complexes with one another: FZD3, WNT6 [PMID 14734786].
- Found in complexes with one another: FZD3, WNT7A [PMID 14734786].
- Found in complexes with one another: FZD3, WNT7B [PMID 14734786].
- Found in complexes with one another: FZD3, WNT8A [PMID 14734786].
- Found in complexes with one another: FZD3, WNT8B [PMID 14734786].
- Found in complexes with one another: FZD3, WNT9A [PMID 14734786].
- Found in complexes with one another: FZD3, WNT9B [PMID 14734786].
- Found in complexes with one another: FZD4, GNAS, GNB3, GNGT2 [PMID 14734786].
- Found in complexes with one another: FZD4, GNB5 [PMID 14734786].
- Found in complexes with one another: AGT, FZD4 [PMID 14734786].
- Found in complexes with one another: AREG, FZD4 [PMID 14734786].
- Found in complexes with one another: AVP, FZD4 [PMID 14734786].
- Found in complexes with one another: BDNF, FZD4 [PMID 14734786].
- Found in complexes with one another: BMP10, FZD4 [PMID 14734786].
- Found in complexes with one another: BMP15, FZD4 [PMID 14734786].
- Found in complexes with one another: BMP2, FZD4 [PMID 14734786].
- Found in complexes with one another: BMP3, FZD4 [PMID 14734786].
- Found in complexes with one another: BMP4, FZD4 [PMID 14734786].
- Found in complexes with one another: BMP5, FZD4 [PMID 14734786].
- Found in complexes with one another: BMP6, FZD4 [PMID 14734786].
- Found in complexes with one another: BMP7, FZD4 [PMID 14734786].
- Found in complexes with one another: BMP8B, FZD4 [PMID 14734786].
- Found in complexes with one another: BTC, FZD4 [PMID 14734786].
- Found in complexes with one another: CALCA, FZD4 [PMID 14734786].
- Found in complexes with one another: CALCB, FZD4 [PMID 14734786].
- Found in complexes with one another: CCK, FZD4 [PMID 14734786].
- Found in complexes with one another: CD40LG, FZD4 [PMID 14734786].
- Found in complexes with one another: CD80, FZD4 [PMID 14734786].
- Found in complexes with one another: CD86, FZD4 [PMID 14734786].
- Found in complexes with one another: CGA, FZD4 [PMID 14734786].
- Found in complexes with one another: CRH, FZD4 [PMID 14734786].
- Found in complexes with one another: CSF2, FZD4 [PMID 14734786].
- Found in complexes with one another: CSF3, FZD4 [PMID 14734786].
- Found in complexes with one another: CXCL8, FZD4 [PMID 14734786].
- Found in complexes with one another: DBI, FZD4 [PMID 14734786].
- Found in complexes with one another: DHH, FZD4 [PMID 14734786].
- Found in complexes with one another: DLL1, FZD4 [PMID 14734786].
- Found in complexes with one another: DLL3, FZD4 [PMID 14734786].
- Found in complexes with one another: DLL4, FZD4 [PMID 14734786].
- Found in complexes with one another: EDN1, FZD4 [PMID 14734786].
- Found in complexes with one another: EDN2, FZD4 [PMID 14734786].
- Found in complexes with one another: EDN3, FZD4 [PMID 14734786].
- Found in complexes with one another: EGF, FZD4 [PMID 14734786].
- Found in complexes with one another: EPO, FZD4 [PMID 14734786].
- Found in complexes with one another: EREG, FZD4 [PMID 14734786].
- Found in complexes with one another: FASLG, FZD4 [PMID 14734786].
- Found in complexes with one another: FGF1, FZD4 [PMID 14734786].
- Found in complexes with one another: FGF10, FZD4 [PMID 14734786].
- Found in complexes with one another: FGF11, FZD4 [PMID 14734786].
- Found in complexes with one another: FGF13, FZD4 [PMID 14734786].
- Found in complexes with one another: FGF14, FZD4 [PMID 14734786].
- Found in complexes with one another: FGF16, FZD4 [PMID 14734786].
- Found in complexes with one another: FGF17, FZD4 [PMID 14734786].
- Found in complexes with one another: FGF18, FZD4 [PMID 14734786].
- Found in complexes with one another: FGF19, FZD4 [PMID 14734786].
- Found in complexes with one another: FGF2, FZD4 [PMID 14734786].
- Found in complexes with one another: FGF20, FZD4 [PMID 14734786].
- Found in complexes with one another: FGF21, FZD4 [PMID 14734786].
- Found in complexes with one another: FGF22, FZD4 [PMID 14734786].
- Found in complexes with one another: FGF23, FZD4 [PMID 14734786].
- Found in complexes with one another: FGF3, FZD4 [PMID 14734786].
- Found in complexes with one another: FGF4, FZD4 [PMID 14734786].
- Found in complexes with one another: FGF5, FZD4 [PMID 14734786].
- Found in complexes with one another: FGF6, FZD4 [PMID 14734786].
- Found in complexes with one another: FGF7, FZD4 [PMID 14734786].
- Found in complexes with one another: FGF8, FZD4 [PMID 14734786].
- Found in complexes with one another: FGF9, FZD4 [PMID 14734786].
- Found in complexes with one another: FSHB, FZD4 [PMID 14734786].
- Found in complexes with one another: FZD4, GAL [PMID 14734786].
- Found in complexes with one another: FZD4, GAST [PMID 14734786].
- Found in complexes with one another: FZD4, GCG [PMID 14734786].
- Found in complexes with one another: FZD4, GDF10 [PMID 14734786].
- Found in complexes with one another: FZD4, GDF11 [PMID 14734786].
- Found in complexes with one another: FZD4, GDF2 [PMID 14734786].
- Found in complexes with one another: FZD4, GDF3 [PMID 14734786].
- Found in complexes with one another: FZD4, GDF5 [PMID 14734786].
- Found in complexes with one another: FZD4, GDF6 [PMID 14734786].
- Found in complexes with one another: FZD4, GDF7 [PMID 14734786].
- Found in complexes with one another: FZD4, GDF9 [PMID 14734786].
- Found in complexes with one another: FZD4, GDNF [PMID 14734786].
- Found in complexes with one another: FZD4, GH1 [PMID 14734786].
- Found in complexes with one another: FZD4, GHRH [PMID 14734786].
- Found in complexes with one another: FZD4, GIP [PMID 14734786].
- Found in complexes with one another: FZD4, GNRH1 [PMID 14734786].
- Found in complexes with one another: FZD4, GRP [PMID 14734786].
- Found in complexes with one another: FZD4, HBEGF [PMID 14734786].
- Found in complexes with one another: FZD4, HGF [PMID 14734786].
- Found in complexes with one another: FZD4, IFNA1 [PMID 14734786].
- Found in complexes with one another: FZD4, IFNA10 [PMID 14734786].
- Found in complexes with one another: FZD4, IFNA13 [PMID 14734786].
- Found in complexes with one another: FZD4, IFNA14 [PMID 14734786].
- Found in complexes with one another: FZD4, IFNA16 [PMID 14734786].
- Found in complexes with one another: FZD4, IFNA17 [PMID 14734786].
- Found in complexes with one another: FZD4, IFNA2 [PMID 14734786].
- Found in complexes with one another: FZD4, IFNA21 [PMID 14734786].
- Found in complexes with one another: FZD4, IFNA4 [PMID 14734786].
- Found in complexes with one another: FZD4, IFNA5 [PMID 14734786].
- Found in complexes with one another: FZD4, IFNA6 [PMID 14734786].
- Found in complexes with one another: FZD4, IFNA7 [PMID 14734786].
- Found in complexes with one another: FZD4, IFNA8 [PMID 14734786].
- Found in complexes with one another: FZD4, IFNB1 [PMID 14734786].
- Found in complexes with one another: FZD4, IFNG [PMID 14734786].
- Found in complexes with one another: FZD4, IFNW1 [PMID 14734786].
- Found in complexes with one another: FZD4, IGF1 [PMID 14734786].
- Found in complexes with one another: FZD4, IGF2 [PMID 14734786].
- Found in complexes with one another: FZD4, IHH [PMID 14734786].
- Found in complexes with one another: FZD4, IL10 [PMID 14734786].
- Found in complexes with one another: FZD4, IL11 [PMID 14734786].
- Found in complexes with one another: FZD4, IL12A [PMID 14734786].
- Found in complexes with one another: FZD4, IL12B [PMID 14734786].
- Found in complexes with one another: FZD4, IL13 [PMID 14734786].
- Found in complexes with one another: FZD4, IL15 [PMID 14734786].
- Found in complexes with one another: FZD4, IL16 [PMID 14734786].
- Found in complexes with one another: FZD4, IL17A [PMID 14734786].
- Found in complexes with one another: FZD4, IL18 [PMID 14734786].
- Found in complexes with one another: FZD4, IL1A [PMID 14734786].
- Found in complexes with one another: FZD4, IL1B [PMID 14734786].